Organism: Bacillus subtilis 168
Source: SubtiWiki

Genes in order:
1. ytiB (BSU_30690): unknown
2. luxS (BSU_30670): S-ribosylhomocysteine lyase

Sigma factor: sigB

Operon: ytiB->luxS operon
